Regulon: Rv1186c regulon
Organism: Mycobacterium tuberculosis H37Rv
Source: CoryneRegNet 7
Regulator gene: hypothetical protein

Activated targets (1):
- Rv1186c, hypothetical protein: site TTGGCCGATCAGACAA, experimental (Minch et al. 2015), PMID 25581030

Repressed targets (1):
- rocA (Rv1187), pyrroline-5-carboxylate dehydrogenase RocA: site TTGGCCGATCAGACAA, experimental (Minch et al. 2015), PMID 25581030
